Reaction catalysed:
- a 2'-deoxycytidine in single-stranded DNA + H2O + H(+) = a 2'-deoxyuridine in single-stranded DNA + NH4(+)
Rhea reactions: a 2'-deoxycytidine in single-stranded DNA + H2O + H(+) = a 2'-deoxyuridine in single-stranded DNA + NH4(+) (RHEA:50948)
Cofactors recorded on its proteins: Zn(2+) (31)

Swiss-Prot proteins (31 in 19 organisms):
- Bos taurus (Bovine): AICDA (Q2PT36)
- Canis lupus familiaris (Dog) (Canis familiaris): AICDA (Q75W64)
- Chlorocebus aethiops (Green monkey) (Cercopithecus aethiops): APOBEC3G (Q7YR25)
- Cricetulus longicaudatus (Long-tailed dwarf hamster): APOBEC3 (P60704)
- Erythrocebus patas (Red guenon) (Cercopithecus patas): APOBEC3G (Q694C5)
- Felis catus (Cat) (Felis silvestris catus): APOBEC3CA (Q4VDN5), APOBEC3H (A9QA56)
- Gorilla gorilla gorilla (Western lowland gorilla): APOBEC3C (Q694B5), APOBEC3G (Q694C1)
- Homo sapiens (Human): APOBEC3A (P31941), APOBEC3B (Q9UH17), APOBEC3C (Q9NRW3), APOBEC3D (Q96AK3), APOBEC3F (Q8IUX4), APOBEC3G (Q9HC16), APOBEC3H (Q6NTF7), AICDA (Q9GZX7)
- Lagothrix lagotricha (Brown woolly monkey) (Humboldt's woolly monkey): APOBEC3G (Q694B8)
- Macaca fascicularis (Crab-eating macaque) (Cynomolgus monkey): APOBEC3G (Q694C2)
- Macaca mulatta (Rhesus macaque): APOBEC3G (Q7YR23), APOBEC3H (Q19Q52)
- Macaca nigra (Celebes black macaque) (Crested black macaque): APOBEC3G (Q694C4)
- Mus musculus (Mouse): Apobec3 (Q99J72), Aicda (Q9WVE0)
- Pan paniscus (Pygmy chimpanzee) (Bonobo): APOBEC3G (Q694B6)
- Pan troglodytes (Chimpanzee): APOBEC3G (Q7YR24)
- Papio anubis (Olive baboon): APOBEC3G (Q694B7)
- Pongo pygmaeus (Bornean orangutan): APOBEC3G (Q694C0), APOBEC3H (Q1WBT4)
- Rattus norvegicus (Rat): Apobec3 (P60705)
- Saguinus labiatus (Red-chested mustached tamarin): APOBEC3G (Q694B9)

This is EC 3.5.4.38, single-stranded DNA cytosine deaminase.
Other names: activation-induced cytidine deaminase; activation-induced deaminase
Class: Hydrolases (EC 3.-.-.-) > Acting on carbon-nitrogen bonds, other than peptide bonds (EC 3.5.-.-) > In cyclic amidines (EC 3.5.4.-)
Comments:
- The enzyme exclusively catalyzes deamination of cytosine in single-stranded DNA.
- It preferentially deaminates five-nucleotide bubbles.
- The optimal target consists of a single-stranded NWRCN motif (W = A or T, R = A or G).
- The enzyme initiates antibody diversification processes by deaminating immunoglobulin sequences.
